Relations of Homo sapiens PACSIN3 in HumanCyc, through Pathway Commons
These relations were computed from reaction records, so a cited paper may support only one of the underlying steps.

PACSIN3 catalyses a step that follows the step catalysed by OGA [PMID 11788610].